ATS1 (SGD:S000000018)
Organism: Saccharomyces cerevisiae S288C
Type: Gene Ontology causal activity model

Annotated activities:
- ATS1 has no recorded molecular function [no data found: GO_REF:0000015]
- ATS1 acts in tRNA wobble uridine modification [mutant phenotype: PMID 18755837]
Other statements:
- ATS1 (located in cytoplasm) [direct assay: PMID 18466297]